MIBiG BGC0002983: streptothricin F

Organism: Streptomyces lavendulae BCRC 12163 (NCBI taxon 1914)
Biosynthetic class: NRPS, Type III; saccharide (glycosyltransferase AHW56363.1 (evidence: Knock-out construct [doi:10.1002/anie.201412190]))
Locus: KF498701.1, positions 7412-34136. Evidence linking the locus to the compound: Homology-based prediction [doi:10.1002/anie.201307989]
Annotation: completeness unknown, quality high, entry pending.

Compounds
streptothricin F: class Arginine-derived, Aminoglycoside; moieties β-Lysine, streptolidine, D-gulosamine; SMILES C1[C@H]([C@@H]2[C@@H](C(=O)N1)N=C(N2)N[C@H]3[C@@H]([C@@H]([C@H]([C@H](O3)CO)OC(=O)N)O)NC(=O)C[C@H](CCCN)N)O; structure evidence: NMR [doi:10.1002/anie.201307989]; database ids pubchem:197034

Different bacterium than BGC0000432's. This publication focuses on orfP and orfR -involved in the streptolidine moiety. The NMR studies to support the structure seem to only have been performed on all intermediates leading to streptolidine. From the BCRC collection website (https://catalog.bcrc.firdi.org.tw/BcrcContent?bid=12163), this strain is equivalent to ATCC 8664, which according to https://www.atcc.org/products/8664 and https://doi.org/10.1128/jb.179.22.6929-6936.1997 is a confirmed streptothricin producer. The BGC itself seems identical to the one in strain NBRC 12908 (https://doi.org/10.1038/nchembio.1040 BGC0000432)

Genes, in cluster order
AHW56357.1 (186 aa, + strand): acetyltransferase
AHW56358.1 (248 aa, - strand): hypothetical protein
AHW56359.1 (280 aa, - strand): hydrolase. predicted role: biosynthetic, additional; domains PF00561, Abhydrolase_6
AHW56360.1 (319 aa, - strand): macrolide phosphotransferase. predicted role: biosynthetic, additional; domains APH
AHW56361.1 (505 aa, - strand): NRPS. predicted role: biosynthetic, additional; domain order AMP-binding
AHW56362.1 (573 aa, + strand): peptidase
AHW56363.1 (359 aa, - strand): glycosyl transferase. predicted role: biosynthetic, additional; domains Glycos_transf_2
AHW56364.1 (410 aa, - strand): carbamoyl-phosphate synthetase. predicted role: biosynthetic, additional; domains Dala_Dala_lig_C
AHW56377.1 (234 aa, - strand): Deacetylase. predicted role: biosynthetic, additional; domains PIG-L
AHW56365.1 (675 aa, - strand): oxidoreductase. predicted role: biosynthetic, additional; domain order NAD_binding_4
AHW56366.1 (249 aa, - strand): acyltransferase
AHW56367.1 (344 aa, - strand): hydroxylase. predicted role: biosynthetic, additional; domains TauD
AHW56368.1 (616 aa, - strand): NRPS. predicted role: biosynthetic; domain order AMP-binding - PCP
AHW56369.1 (386 aa, - strand): aminotransferase. predicted role: biosynthetic, additional; domain order Aminotran_1_2
AHW56370.1 (476 aa, - strand): L-lysine 2,3-aminotransferase
AHW56371.1 (215 aa, + strand): regulatory protein
AHW56372.1 (577 aa, + strand): carbamoyl transferase. predicted role: biosynthetic, additional; domains Carbam_trans_N
AHW56373.1 (612 aa, + strand): NRPS. predicted role: biosynthetic, additional; domain order PP-binding - Epimerization
AHW56374.1 (563 aa, + strand): ABC transporter. predicted role: transport
AHW56375.1 (634 aa, + strand): ABC transporter. predicted role: transport

References: doi:10.1002/anie.201307989, doi:10.1002/anie.201412190